Ortholog: nucleolar and spindle-associated protein 1
KEGG ortholog K26166
Symbol: NUSAP1

[Functional classification]
- KEGG Orthology (KO) > Brite Hierarchies > Protein families: genetic information processing > Chromosome and associated proteins
- Chromosome and associated proteins > Eukaryotic type > Centrosome formation proteins > Spindle formation proteins

[Genes in model organisms]
- Homo sapiens (human): NUSAP1
- Mus musculus (house mouse): Nusap1
- Rattus norvegicus (rat): Nusap1
- Danio rerio (zebrafish): nusap1

[References]
- Raemaekers T et al. NuSAP, a novel microtubule-associated protein involved in mitotic spindle organization. J Cell Biol 162:1017-29 (2003) doi:10.1083/jcb.200302129
